Reactions and enzymes of one metabolic pathway (part 2 of 2)
28. Pyruvate + Thiamin diphosphate <=> 2-(alpha-Hydroxyethyl)thiamine diphosphate + CO2
   enzyme: no enzyme assigned; pyruvate dehydrogenase (acetyl-transferring) (EC 1.2.4.1) [Homo sapiens PDHA2, PDHA1, PDHB; Mus musculus Pdha2, Pdha1, Pdhb; Saccharomyces cerevisiae S288C PDA1, PDB1; Escherichia coli K-12 aceE; Arabidopsis thaliana E1 ALPHA, IAR4, PDH-E1 ALPHA, PDH2, PDH-E1 BETA, E1-BETA-2; Bacillus subtilis subsp. subtilis str. 168 pdhA, pdhB]; pyruvate decarboxylase (EC 4.1.1.1) [Arabidopsis thaliana PDC1, PDC2, PDC3, PDC4]; acetolactate synthase (EC 2.2.1.6) [Saccharomyces cerevisiae S288C ILV2; Escherichia coli K-12 ilvB, ilvG, ilvH, ilvI, ilvM, ilvN; Arabidopsis thaliana ALS; Bacillus subtilis subsp. subtilis str. 168 ilvB, ilvH, alsS]
   note: 2-oxoglutarate dehydrogenase complex: pyruvate dehydrogenase (see R01699), subsequently R03270   TPP-dependent enzymatic reaction (see R00006), subsequently R03050   TPP-dependent enzymatic reaction (see R00226), subsequently R04672   TPP-dependent enzymatic reaction (see R00224), subsequently R00755   TPP-dependent enzymatic reaction (see R08648), subsequently R04673; This is a partial reaction of |FRAME: RXN0-1134 "EC 1.2.4.1, pyruvate dehydrogenase (acetyl-transferring)"|, which catalyzes the following reactions:  |FRAME: RXN-12583|  |FRAME:RXN-12508|; natural substrates, multi-step reaction
   ids: KEGG R00014; MetaCyc RXN-12583; SABIO-RK 6479
29. acetaldehyde + NAD+ + H2O = acetate + NADH + H+
   enzyme: xanthine dehydrogenase (EC 1.17.1.4) [Homo sapiens XDH; Mus musculus Xdh; Escherichia coli K-12 xdhA, xdhB; Arabidopsis thaliana XDH1, XDH2; Bacillus subtilis subsp. subtilis str. 168 pucA, pucC, pucD, pucE]; acetaldehyde dehydrogenase (acetylating) (EC 1.2.1.10) [Escherichia coli K-12 mhpF, adhE, eutE]; malonate-semialdehyde dehydrogenase (acetylating) (EC 1.2.1.18); aminobutyraldehyde dehydrogenase (EC 1.2.1.19) [Homo sapiens ALDH1A1, ALDH9A1, ALDH2; Mus musculus Aldh1a1, Aldh9a1, Aldh2; Escherichia coli K-12 patD, puuC; Arabidopsis thaliana ALDH10A8, ALDH10A9]; glycolaldehyde dehydrogenase (EC 1.2.1.21) [Escherichia coli K-12 aldA]; lactaldehyde dehydrogenase (EC 1.2.1.22) [Escherichia coli K-12 aldA]; succinate-semialdehyde dehydrogenase (NAD+) (EC 1.2.1.24) [Homo sapiens ALDH2, ALDH5A1; Mus musculus Aldh2, Aldh5a1; Escherichia coli K-12 puuC; Arabidopsis thaliana ALDH5F1]; 2,5-dioxovalerate dehydrogenase (EC 1.2.1.26) [Bacillus subtilis subsp. subtilis str. 168 gucD]; benzaldehyde dehydrogenase (NAD+) (EC 1.2.1.28) [Homo sapiens ALDH1A1, ALDH1B1, ALDH3A1, ALDH3B1; Mus musculus Aldh1a1, Aldh1b1, Aldh3a1, Aldh3b1; Bacillus subtilis subsp. subtilis str. 168 yfmT]; aldehyde dehydrogenase (NAD+) (EC 1.2.1.3) [Homo sapiens ALDH1A1, ALDH1B1, ALDH3A2, ALDH3B2, ALDH7A1, ALDH9A1, ALDH2; Mus musculus Aldh1a1, Aldh1a7, Aldh1b1, Aldh3a2, Aldh3b2, Aldh3b3, Aldh7a1, Aldh9a1, Aldh2; Saccharomyces cerevisiae S288C ALD2, ALD3, HFD1; Arabidopsis thaliana ALDH22A1, ALDH2B4, ALDH2B7, ALDH2C4, ALDH3F1, ALDH3H1, ALDH3I1, ALDH7B4; Bacillus subtilis subsp. subtilis str. 168 ywdH, aldX, dhaS, aldY]; L-aminoadipate-semialdehyde dehydrogenase (EC 1.2.1.31) [Homo sapiens ALDH7A1; Mus musculus Aldh7a1; Saccharomyces cerevisiae S288C LYS2]; aminomuconate-semialdehyde dehydrogenase (EC 1.2.1.32) [Homo sapiens ALDH8A1; Mus musculus Aldh8a1]; retinal dehydrogenase (EC 1.2.1.36) [Homo sapiens ALDH1A1, ALDH1A2, ALDH1A3, ALDH1B1, ALDH2; Mus musculus Aldh1a1, Aldh1a2, Aldh1a3, Aldh1b1, Aldh2]; phenylacetaldehyde dehydrogenase (EC 1.2.1.39) [Escherichia coli K-12 feaB]; aldehyde dehydrogenase (NADP+) (EC 1.2.1.4) [Saccharomyces cerevisiae S288C ALD5, ALD6; Escherichia coli K-12 aldB]; glutamate-5-semialdehyde dehydrogenase (EC 1.2.1.41) [Homo sapiens ALDH18A1; Mus musculus Aldh18a1; Saccharomyces cerevisiae S288C PRO2; Escherichia coli K-12 proA; Arabidopsis thaliana P5CSA, P5CSB; Bacillus subtilis subsp. subtilis str. 168 proA]; formaldehyde dehydrogenase (EC 1.2.1.46) [Homo sapiens ALDH9A1, ALDH2; Mus musculus Aldh9a1, Aldh2; Bacillus subtilis subsp. subtilis str. 168 yycR]; 4-trimethylammoniobutyraldehyde dehydrogenase (EC 1.2.1.47) [Homo sapiens ALDH9A1; Mus musculus Aldh9a1; Arabidopsis thaliana ALDH10A8, ALDH10A9]; long-chain-aldehyde dehydrogenase (EC 1.2.1.48) [Homo sapiens ALDH3B1, ALDH3B2; Mus musculus Aldh3b1, Aldh3b2]; aldehyde dehydrogenase [NAD(P)+] (EC 1.2.1.5) [Homo sapiens ALDH3A1, ALDH3B1; Mus musculus Aldh3a1, Aldh3b1; Saccharomyces cerevisiae S288C ALD4]; salicylaldehyde dehydrogenase (EC 1.2.1.65); fluoroacetaldehyde dehydrogenase (EC 1.2.1.69); betaine-aldehyde dehydrogenase (EC 1.2.1.8) [Homo sapiens ALDH7A1; Mus musculus Aldh7a1; Escherichia coli K-12 betA, betB; Arabidopsis thaliana ALDH10A8, ALDH10A9; Bacillus subtilis subsp. subtilis str. 168 gbsA]; 2-hydroxymuconate-6-semialdehyde dehydrogenase (EC 1.2.1.85); L-glutamate gamma-semialdehyde dehydrogenase (EC 1.2.1.88) [Homo sapiens ALDH4A1; Mus musculus Aldh4a1; Saccharomyces cerevisiae S288C PUT2; Escherichia coli K-12 putA; Arabidopsis thaliana ALDH12A1; Bacillus subtilis subsp. subtilis str. 168 putC, rocA]; 4-(gamma-glutamylamino)butanal dehydrogenase (EC 1.2.1.99) [Escherichia coli K-12 puuC]; aldehyde ferredoxin oxidoreductase (EC 1.2.7.5)
   note: NADP+ (ec 1.2.1.5, see R00711); natural substrates
   ids: KEGG R00710; MetaCyc RXN66-3; SABIO-RK 544; BRENDA BS189125
30. acetaldehyde + NADP+ + H2O = acetate + NADPH + H+
   enzyme:  (EC 1.2.1); aminobutyraldehyde dehydrogenase (EC 1.2.1.19) [Homo sapiens ALDH1A1, ALDH9A1, ALDH2; Mus musculus Aldh1a1, Aldh9a1, Aldh2; Escherichia coli K-12 patD, puuC; Arabidopsis thaliana ALDH10A8, ALDH10A9]; succinate-semialdehyde dehydrogenase (NAD+) (EC 1.2.1.24) [Homo sapiens ALDH2, ALDH5A1; Mus musculus Aldh2, Aldh5a1; Escherichia coli K-12 puuC; Arabidopsis thaliana ALDH5F1]; 2,5-dioxovalerate dehydrogenase (EC 1.2.1.26) [Bacillus subtilis subsp. subtilis str. 168 gucD]; aldehyde dehydrogenase (NAD+) (EC 1.2.1.3) [Homo sapiens ALDH1A1, ALDH1B1, ALDH3A2, ALDH3B2, ALDH7A1, ALDH9A1, ALDH2; Mus musculus Aldh1a1, Aldh1a7, Aldh1b1, Aldh3a2, Aldh3b2, Aldh3b3, Aldh7a1, Aldh9a1, Aldh2; Saccharomyces cerevisiae S288C ALD2, ALD3, HFD1; Arabidopsis thaliana ALDH22A1, ALDH2B4, ALDH2B7, ALDH2C4, ALDH3F1, ALDH3H1, ALDH3I1, ALDH7B4; Bacillus subtilis subsp. subtilis str. 168 ywdH, aldX, dhaS, aldY]; retinal dehydrogenase (EC 1.2.1.36) [Homo sapiens ALDH1A1, ALDH1A2, ALDH1A3, ALDH1B1, ALDH2; Mus musculus Aldh1a1, Aldh1a2, Aldh1a3, Aldh1b1, Aldh2]; phenylacetaldehyde dehydrogenase (EC 1.2.1.39) [Escherichia coli K-12 feaB]; aldehyde dehydrogenase (NADP+) (EC 1.2.1.4) [Saccharomyces cerevisiae S288C ALD5, ALD6; Escherichia coli K-12 aldB]; aldehyde dehydrogenase [NAD(P)+] (EC 1.2.1.5) [Homo sapiens ALDH3A1, ALDH3B1; Mus musculus Aldh3a1, Aldh3b1; Saccharomyces cerevisiae S288C ALD4]; betaine-aldehyde dehydrogenase (EC 1.2.1.8) [Homo sapiens ALDH7A1; Mus musculus Aldh7a1; Escherichia coli K-12 betA, betB; Arabidopsis thaliana ALDH10A8, ALDH10A9; Bacillus subtilis subsp. subtilis str. 168 gbsA]; L-glutamate gamma-semialdehyde dehydrogenase (EC 1.2.1.88) [Homo sapiens ALDH4A1; Mus musculus Aldh4a1; Saccharomyces cerevisiae S288C PUT2; Escherichia coli K-12 putA; Arabidopsis thaliana ALDH12A1; Bacillus subtilis subsp. subtilis str. 168 putC, rocA]
   note: NAD+ (ec 1.2.1.5, see R00710); natural substrates
   ids: KEGG R00711; MetaCyc RXN0-3962; SABIO-RK 541; BRENDA BS231682
31. Acetaldehyde + Thiamin diphosphate <=> 2-(alpha-Hydroxyethyl)thiamine diphosphate
   enzyme: pyruvate decarboxylase (EC 4.1.1.1) [Arabidopsis thaliana PDC1, PDC2, PDC3, PDC4]
   note: TPP-dependent enzymatic reaction (see R00224), following after R00014; natural substrates
   ids: KEGG R00755
32. 2,3-Bisphospho-D-glycerate + Protein histidine <=> 3-Phospho-D-glycerate + Protein N(tau)-phospho-L-histidine
   enzyme: phosphoglycerate mutase (2,3-diphosphoglycerate-dependent) (EC 5.4.2.11) [Homo sapiens PGAM1, PGAM2, PGAM4, BPGM; Mus musculus Pgam1, Pgam2, Bpgm; Saccharomyces cerevisiae S288C GPM1, GPM2, GPM3; Escherichia coli K-12 gpmA; Arabidopsis thaliana gpmA1, gpmA2]
   note: natural substrates
   ids: KEGG R01516
33. Salicin 6-phosphate + H2O <=> Salicyl alcohol + beta-D-Glucose 6-phosphate
   enzyme: 6-phospho-beta-glucosidase (EC 3.2.1.86) [Escherichia coli K-12 ascB, bglA, bglB, chbF; Bacillus subtilis subsp. subtilis str. 168 bglA, bglC, bglH, gmuD, licH];  (EC 3.2.1.M25)
   note: natural substrates
   ids: KEGG R05134; MetaCyc RXN0-5297; SABIO-RK 9072
34. Arbutin 6-phosphate + H2O <=> Hydroquinone + beta-D-Glucose 6-phosphate
   enzyme: 6-phospho-beta-glucosidase (EC 3.2.1.86) [Escherichia coli K-12 ascB, bglA, bglB, chbF; Bacillus subtilis subsp. subtilis str. 168 bglA, bglC, bglH, gmuD, licH];  (EC 3.2.1.M25)
   note: natural substrates
   ids: KEGG R05133; MetaCyc RXN0-5295; SABIO-RK 4753
35. beta-D-Glucose 6-phosphate <=> beta-D-Fructose 6-phosphate
   enzyme: glucose-6-phosphate isomerase (EC 5.3.1.9) [Homo sapiens GPI; Mus musculus Gpi; Saccharomyces cerevisiae S288C PGI1; Escherichia coli K-12 pgi; Arabidopsis thaliana PGI1, PGIC; Bacillus subtilis subsp. subtilis str. 168 pgi]
   note: natural substrates
   ids: KEGG R03321
36. ATP + beta-D-fructofuranose 6-phosphate = ADP + beta-D-fructofuranose 1,6-bisphosphate
   enzyme: 6-phosphofructo-2-kinase (EC 2.7.1.105) [Homo sapiens PFKFB1, PFKFB2, PFKFB3, PFKFB4; Mus musculus Pfkfb1, Pfkfb2, Pfkfb4; Saccharomyces cerevisiae S288C PFK26, PFK27, YLR345W; Arabidopsis thaliana FKFBP]; 6-phosphofructokinase (EC 2.7.1.11) [Homo sapiens PFKL, PFKM, PFKP; Mus musculus Pfkl, Pfkm, Pfkp; Saccharomyces cerevisiae S288C PFK1, PFK2; Escherichia coli K-12 pfkA, pfkB; Arabidopsis thaliana PFK1, PFK2, PFK3, PFK4, PFK5, PFK6, PFK7; Bacillus subtilis subsp. subtilis str. 168 pfkA]; tagatose-6-phosphate kinase (EC 2.7.1.144); ADP-specific phosphofructokinase (EC 2.7.1.146)
   note: natural substrates
   ids: KEGG R00756,R04779; MetaCyc 6PFRUCTPHOS-RXN; SABIO-RK 1113,12923,2; BRENDA BR47724,BS357047
37. alpha-D-glucose = beta-D-glucose
   enzyme: maltose epimerase (EC 5.1.3.21); Aldose 1-epimerase (EC 5.1.3.3) [Homo sapiens GALM; Mus musculus Galm; Saccharomyces cerevisiae S288C GAL10; Escherichia coli K-12 galM; Bacillus subtilis subsp. subtilis str. 168 galM]; no enzyme assigned
   note: natural substrates
   ids: KEGG R01602; MetaCyc ALDOSE-1-EPIMERASE-RXN,RXN-14352,RXN0-7077,TRANS-RXN0-574,TRANS-RXN66-1155; SABIO-RK 1750; BRENDA BR197
38. ATP + alpha-D-Glucose <=> ADP + alpha-D-Glucose 6-phosphate
   enzyme: glucokinase (EC 2.7.1.2) [Saccharomyces cerevisiae S288C EMI2, GLK1; Escherichia coli K-12 glk; Bacillus subtilis subsp. subtilis str. 168 glcK]; hexokinase (EC 2.7.1.1) [Homo sapiens HKDC1, HK1, HK2, HK3, GCK; Mus musculus Hkdc1, Hk1, Hk2, Hk3, Gck; Saccharomyces cerevisiae S288C HXK1, HXK2; Arabidopsis thaliana HXK1, HXK2, HXK3, At3g20040, At1g47840, At4g37840]
   note: natural substrates
   ids: KEGG R01786; SABIO-RK 10
39. Polyphosphate + alpha-D-Glucose <=> Polyphosphate + alpha-D-Glucose 6-phosphate
   enzyme: polyphosphate-glucose phosphotransferase (EC 2.7.1.63)
   note: natural substrates
   ids: KEGG R02189
40. alpha-D-Glucose + ADP <=> alpha-D-Glucose 6-phosphate + AMP
   enzyme: ADP-specific glucose/glucosamine kinase (EC 2.7.1.147) [Homo sapiens ADPGK; Mus musculus Adpgk]
   note: natural substrates
   ids: KEGG R09085
41. 3-phospho-D-glyceroyl phosphate = 2,3-bisphospho-D-glycerate
   enzyme: Bisphosphoglycerate mutase (EC 5.4.2.4) [Homo sapiens PGAM1, PGAM2, PGAM4, BPGM; Mus musculus Pgam1, Pgam2, Bpgm]
   note: natural substrates
   ids: KEGG R01662; MetaCyc BISPHOSPHOGLYCERATE-MUTASE-RXN; SABIO-RK 50; BRENDA BR20,BS1170
42. ATP + acetate + CoA = AMP + diphosphate + acetyl-CoA
   enzyme: acetate-CoA ligase (EC 6.2.1.1) [Homo sapiens ACSS1, ACSS2, ACSS3, DIP2A; Mus musculus Acss1, Acss2, Acss3, Dip2a; Saccharomyces cerevisiae S288C ACS1, ACS2; Escherichia coli K-12 acs; Arabidopsis thaliana ACS, AAE7; Bacillus subtilis subsp. subtilis str. 168 acsA]; propionate-CoA ligase (EC 6.2.1.17) [Homo sapiens ACSS1, ACSS2, ACSM3, ACSS3; Mus musculus Acss1, Acss2, Acsm3, Acss3; Escherichia coli K-12 prpE]; 3-hydroxypropionyl-CoA synthase (EC 6.2.1.36)
   note: two-step reaction (see R00316+R00236); natural substrates
   ids: KEGG R00235; MetaCyc ACETATE--COA-LIGASE-RXN; SABIO-RK 179; BRENDA BR60
43. ATP + acetate + CoA = ADP + phosphate + acetyl-CoA
   enzyme: acetate-CoA ligase (EC 6.2.1.1) [Homo sapiens ACSS1, ACSS2, ACSS3, DIP2A; Mus musculus Acss1, Acss2, Acss3, Dip2a; Saccharomyces cerevisiae S288C ACS1, ACS2; Escherichia coli K-12 acs; Arabidopsis thaliana ACS, AAE7; Bacillus subtilis subsp. subtilis str. 168 acsA]; acetate-CoA ligase (ADP-forming) (EC 6.2.1.13); carboxylic acid-CoA ligase (NDP-forming) (EC 6.2.1.B11)
   note: natural substrates
   ids: KEGG R00229; MetaCyc ACETATE--COA-LIGASE-ADP-FORMING-RXN; SABIO-RK 180; BRENDA BR64
44. ATP + beta-D-glucose = ADP + beta-D-glucose 6-phosphate
   enzyme: hexokinase (EC 2.7.1.1) [Homo sapiens HKDC1, HK1, HK2, HK3, GCK; Mus musculus Hkdc1, Hk1, Hk2, Hk3, Gck; Saccharomyces cerevisiae S288C HXK1, HXK2; Arabidopsis thaliana HXK1, HXK2, HXK3, At3g20040, At1g47840, At4g37840]; glucokinase (EC 2.7.1.2) [Saccharomyces cerevisiae S288C EMI2, GLK1; Escherichia coli K-12 glk; Bacillus subtilis subsp. subtilis str. 168 glcK]
   note: natural substrates
   ids: KEGG R01600; SABIO-RK 1748; BRENDA BS422887
45. Polyphosphate + beta-D-Glucose <=> Polyphosphate + beta-D-Glucose 6-phosphate
   enzyme: polyphosphate-glucose phosphotransferase (EC 2.7.1.63)
   note: natural substrates
   ids: KEGG R02187
46. beta-D-Glucose + ADP <=> beta-D-Glucose 6-phosphate + AMP
   enzyme: ADP-specific glucose/glucosamine kinase (EC 2.7.1.147) [Homo sapiens ADPGK; Mus musculus Adpgk]
   note: natural substrates
   ids: KEGG R09086
47. D-glyceraldehyde 3-phosphate + phosphate + NADP+ = 3-phospho-D-glyceroyl phosphate + NADPH + H+
   enzyme: glyceraldehyde-3-phosphate dehydrogenase (phosphorylating) (EC 1.2.1.12) [Homo sapiens GAPDHS, GAPDH; Mus musculus Gapdhs, Gapdh; Saccharomyces cerevisiae S288C TDH1, TDH2, TDH3; Escherichia coli K-12 gapA; Arabidopsis thaliana GAPC1, GAPC2, GAPCP1, GAPCP2; Bacillus subtilis subsp. subtilis str. 168 gapA]; glyceraldehyde-3-phosphate dehydrogenase (NADP+) (phosphorylating) (EC 1.2.1.13) [Arabidopsis thaliana GAPA1, GAPA2, GAPB]; glyceraldehyde-3-phosphate dehydrogenase (NAD(P)+) (phosphorylating) (EC 1.2.1.59) [Bacillus subtilis subsp. subtilis str. 168 gapB]; glyceraldehyde-3-phosphate dehydrogenase (NADP+) (EC 1.2.1.9) [Arabidopsis thaliana ALDH11A3]
   note: NAD+ (ec 1.2.1.59, see R01061); natural substrates
   ids: KEGG R01063; MetaCyc 1.2.1.13-RXN,GAPDHSYNEC-RXN; SABIO-RK 1335,7845; BRENDA BR1125,BS424566
48. D-glyceraldehyde 3-phosphate + phosphate + NAD+ = 3-phospho-D-glyceroyl phosphate + NADH + H+
   enzyme: glyceraldehyde-3-phosphate dehydrogenase (phosphorylating) (EC 1.2.1.12) [Homo sapiens GAPDHS, GAPDH; Mus musculus Gapdhs, Gapdh; Saccharomyces cerevisiae S288C TDH1, TDH2, TDH3; Escherichia coli K-12 gapA; Arabidopsis thaliana GAPC1, GAPC2, GAPCP1, GAPCP2; Bacillus subtilis subsp. subtilis str. 168 gapA]; glyceraldehyde-3-phosphate dehydrogenase (NADP+) (phosphorylating) (EC 1.2.1.13) [Arabidopsis thaliana GAPA1, GAPA2, GAPB]; glyceraldehyde-3-phosphate dehydrogenase (NAD(P)+) (phosphorylating) (EC 1.2.1.59) [Bacillus subtilis subsp. subtilis str. 168 gapB]; glyceraldehyde-3-phosphate dehydrogenase (NADP+) (EC 1.2.1.9) [Arabidopsis thaliana ALDH11A3]
   note: NADP+ (ec 1.2.1.59, see R01063); natural substrates
   ids: KEGG R01061; MetaCyc GAPDHSYNEC-RXN_WOP,GAPOXNPHOSPHN-RXN; SABIO-RK 5,7844; BRENDA BR1125_WOP,BS424785
49. D-fructose 1,6-bisphosphate + H2O = D-fructose 6-phosphate + phosphate
   enzyme: fructose-bisphosphatase (EC 3.1.3.11) [Homo sapiens FBP1, FBP2; Mus musculus Fbp1, Fbp2; Saccharomyces cerevisiae S288C FBP1; Escherichia coli K-12 fbp, yggF, glpX; Arabidopsis thaliana CFBP1, CYFBP; Bacillus subtilis subsp. subtilis str. 168 fbp, glpX]; N-acylneuraminate-9-phosphatase (EC 3.1.3.29) [Homo sapiens NANP; Mus musculus Nanp]; sedoheptulose-bisphosphatase (EC 3.1.3.37) [Saccharomyces cerevisiae S288C SHB17; Arabidopsis thaliana At3g55800]; 3'(2'),5'-bisphosphate nucleotidase (EC 3.1.3.7) [Homo sapiens BPNT1, BPNT2; Mus musculus Bpnt1, Bpnt2; Saccharomyces cerevisiae S288C MET22; Escherichia coli K-12 cysQ; Arabidopsis thaliana SAL1, SAL2, SAL3, SAL4, AHL, At4g05090; Bacillus subtilis subsp. subtilis str. 168 nrnA]
   note: natural substrates
   ids: KEGG R00762,R04780; MetaCyc F16BDEPHOS-RXN; SABIO-RK 10378,1117; BRENDA BR19198
50. D-Glyceraldehyde 3-phosphate = glycerone phosphate
   enzyme: triose-phosphate isomerase (EC 5.3.1.1) [Homo sapiens TPI1; Mus musculus Tpi1; Saccharomyces cerevisiae S288C TPI1; Escherichia coli K-12 tpiA; Arabidopsis thaliana TIM, CTIMC; Bacillus subtilis subsp. subtilis str. 168 tpiA]
   note: natural substrates
   ids: KEGG R01015; MetaCyc TRIOSEPISOMERIZATION-RXN; SABIO-RK 4; BRENDA BR219
51. D-glyceraldehyde 3-phosphate + NADP+ + H2O = 3-phospho-D-glycerate + NADPH + H+
   enzyme: D-glyceraldehyde dehydrogenase (NADP+) (EC 1.2.1.89); glyceraldehyde-3-phosphate dehydrogenase (NADP+) (EC 1.2.1.9) [Arabidopsis thaliana ALDH11A3]; glyceraldehyde-3-phosphate dehydrogenase [NAD(P)+] (EC 1.2.1.90)
   note: natural substrates
   ids: KEGG R01058; MetaCyc 1.2.1.9-RXN,RXN-15754; SABIO-RK 10272,1334,9114; BRENDA BR29425,BS397079,BS451464
52. D-fructose 1,6-bisphosphate = glycerone phosphate + D-glyceraldehyde 3-phosphate
   enzyme: fructose-bisphosphate aldolase (EC 4.1.2.13) [Homo sapiens ALDOA, ALDOB, ALDOC; Mus musculus Aldoa, Aldob, Aldoc; Saccharomyces cerevisiae S288C FBA1; Escherichia coli K-12 fbaB, fbaA; Arabidopsis thaliana FBA4, FBA5, FBA6, FBA7, FBA8, FBA1, FBA2, FBA3; Bacillus subtilis subsp. subtilis str. 168 fbaA]; tagatose-bisphosphate aldolase (EC 4.1.2.40) [Escherichia coli K-12 gatY, kbaY]
   note: natural substrates
   ids: KEGG R01068,R01070; MetaCyc F16ALDOLASE-RXN; SABIO-RK 1338,3; BRENDA BR344,BS398846
53. ADP + D-fructose 6-phosphate = AMP + D-fructose 1,6-bisphosphate
   enzyme: 6-phosphofructokinase (EC 2.7.1.11) [Homo sapiens PFKL, PFKM, PFKP; Mus musculus Pfkl, Pfkm, Pfkp; Saccharomyces cerevisiae S288C PFK1, PFK2; Escherichia coli K-12 pfkA, pfkB; Arabidopsis thaliana PFK1, PFK2, PFK3, PFK4, PFK5, PFK6, PFK7; Bacillus subtilis subsp. subtilis str. 168 pfkA]; ADP-specific phosphofructokinase (EC 2.7.1.146)
   note: natural substrates
   ids: KEGG R05805,R09084; MetaCyc R302-RXN; BRENDA BR37044
54. diphosphate + D-fructose 6-phosphate = phosphate + D-fructose 1,6-bisphosphate
   enzyme: diphosphate-fructose-6-phosphate 1-phosphotransferase (EC 2.7.1.90) [Arabidopsis thaliana PFP-BETA1, PFP-BETA2]
   note: natural substrates
   ids: KEGG R00764,R02073; MetaCyc 2.7.1.90-RXN; SABIO-RK 1119,14403,32; BRENDA BR47815
Gene names in square brackets are Swiss-Prot proteins with that EC number.

Pathway: Glycolysis / Gluconeogenesis (KEGG pathway; reactions matched in BKMS-react)